Pathway figure: Heterotrimeric G Proteins and Apoptosis: Intersecting Signaling Pathways Leading to Context Dependent Phenotypes
Paper: Heterotrimeric G Proteins and Apoptosis: Intersecting Signaling Pathways Leading to Context Dependent Phenotypes. Vijay Yanamadala, et al. Curr Mol Med. ;9(5):527. PMC2822437, Fig. (1)
Possible Homo sapiens genes, matched automatically to the figure's text: TNF, BAX, FADD

Caption: The Intrinsic pathway is triggered by various stresses including hypoxia/ischemia, growth factor deprivation, and cell damage. These stimuli cause a disruption in the ratio of pro-apoptotic (BAX, BAK) to anti-apoptotic (Bcl-2, Bcl-xL) Bcl-2 family proteins at the mitochondria. Relative increase in the levels of the pro-apoptotic proteins allows for their homodimerization, and subsequent Cytochrome C efflux into the cytoplasm activates Apaf-1. Apaf-1 triggers Caspase-9 aggregation and activation and the subsequent caspase cascade. The extrinsic pathway is triggered by ligand binding to the death receptors, which causes receptor trimerization and activation. Activated receptors recruit adapter proteins, such as FADD, leading ultimately to the activation of Caspase-8 and the subsequent caspase cascade. Both pathways converge on Caspase-3, leading to apoptosis.
